Vmn1r220 (MGI:MGI:2159675)
GO-CAM causal activity model. Organism: Mus musculus.

Annotated activities:
- Vmn1r220 acts causally upstream of or within response to pheromone [PMID 11802169]
- Vmn1r220 has pheromone binding [PMID 11802169]
- Vmn1r220 has pheromone receptor activity [PMID 11802169]
Other statements:
- Vmn1r220 (located in plasma membrane) [PMID 11802169]